methylselenic acid
Homo sapiens, Comparative Toxicogenomics Database, MeSH C008493

Methylselenic acid results in increased expression of mRNA:
- ACTA2, ACTG2, ADAM22, ADGRL3, AHR, AKAP12, AKR1B1, ALAD, AMT, ANK2, ARHGEF2, ARL4A, ATP2A2, ATP2B4, BTG3, CALM1, CAMK2G, CAST, CBX7, CCK, CDC42EP3, CDK18, CDKN1C, COL16A1, COL6A1, CRA, CRABP2, CRYAB, CSRP1, CTSK, CUL1, CYLD, DIXDC1, DNAJB5, DPYD, DPYSL2, DTNA, DVL3, DYNC1I1, ECM2, EDNRA, EDNRB, EFEMP2, ENO2, EPB41L2, EPS8, ETV5, ETV6, EXT1, FAM107A, FBXL8, FERMT2, FEZ1, FHL2, FLNC, FNBP1, FYN, GABARAPL1, GAS1, GBP2, GJA1, GPR161, GRK5, GSN, HABP4, HEPH, HMGN4, HSPA4L, ID3, IDS, IFI16, ITGA3, ITPR1, JAK1, KCNAB1, KCNH2, KCNJ8, KRT15, LAMA4, LAMB3, MAF, MAP1B, MAPRE2, MBNL2, ME1, MEF2C, MITF, MXI1, MYL9, NEBL, OAT, OLFML2A, OPTN, PALM2AKAP2, PBX1, PGM5, PJA2, PLA2G4A, PRKAR2B, PRKCB, PRNP, QKI, REEP1, RGL1, RIMS3, RND3, S100A4, SAMD4A, SDC2, SEMA5A, SERPINB5, SERPINE2, SERPINF1, SH3BGR, SLC14A1, SLC16A7, SMAD7, SMARCD3, SNAI2, SNAP25, SNCG, SNHG16, SNX1, SORBS1, SPTAN1, SSBP2, STOM, STX12, STX2, SVIL, TBL1X, TCN2, TGFB2, TGFBR2, TLE2, TOR1AIP1, TPM1, VAMP3, VIM, ZCCHC24 (PMID 18548127)
- ADD3, BACH1, BMP4, BRCA2, CAMK4, CASP9, CDH15, CDH7, CDKN1A, CDKN2D, CHEK2, CORO1A, CREB1, DLC1, DUSP10, ELF3, ERCC1, GADD45A, GPR37, HOXD8, IPO8, KRT20, MAP2K1, MAP2K5, MAPK8, PLCB4, PMS2, PPM1B, PRKCA, PTEN, RAB28, RAB31, RAD9A, RAPGEF4, RGS10, TGFB1, TGFBR3, TLR2, ZNF165, ZNF217, ZNF267, ZNF274, ZNF345, ZNF75D (PMID 12517777)
- BCL2A1, CDK5, DDIT3, IGF1, MAPK3, TNFRSF25 (PMID 11830524)
- BBC3, BCL2L11, PPP1R15A (PMID 28161410)
- CDKN1B (PMID 17847021)
- ESR2 (PMID 15833885)
- HSPA5 (PMID 16205645)
- KLF4 (PMID 18314491)

Methylselenic acid results in decreased expression of mRNA:
- ACSL3, ALG3, ALG8, ANK3, C1QBP, CAPZA1, CD14, CNPY2, CREB3L1, DEAF1, DKC1, DNPH1, ECI1, FKBP4, GALNT1, GATD3, GTF3C1, H2AC18, H2AC8, H4C11, HACD2, HNRNPAB, HOXA9, IFRD2, KDELR2, LAGE3, LYPLA1, MAEA, MCCC2, MICU2, MRPL19, MYO10, MYRIP, NAAA, NME1, NME4, PAXIP1, PCBD1, PGAP2, POLR2H, PPIL2, RPIA, RPL27A, RXYLT1, SERPINB6, SLC19A1, SMARCA4, SND1, SRP19, ST7, TACSTD2, TARBP2, TP53TG1, TRIB1, TRIM14, TTK, UCK2, UTRN, WSB2, YWHAE, ZNF24, ZNF43 (PMID 18548127)
- ATF5, AURKA, BIRC5, CCNA2, CCNE2, CD44, CDK16, CDK2, CENPF, CHAF1A, DHFR, DTYMK, EIF4G2, FGF2, FOXA1, ID1, ID3, ITGB3BP, ITGB4, ITGB5, JUNB, KIF11, KIF20B, LMNB2, MAPT, MAZ, MCM3, MCM5, MCM6, MCM7, MKI67, MYBL2, NFKB1, NMI, PATZ1, POLA1, RABAC1, RPA2, SMARCE1, TYMS, VEGFC, WNT7A (PMID 12517777)
- AKT2, CCNB1, CDC25A, CDC25C, CDC42, CDC6, CDK1, CDK10, CDK4, CDKL1, E2F1, E2F5, MAP2K1, MAPK9, PCNA, PFDN5, PLK1, PTGES, RFC5 (PMID 11830524)
- ABCC4, DHCR24, GUCY1A1, KLK2 (PMID 16020662)
- AR (PMID 14617803)
- CCND1 (PMID 18314491)
- ESR1 (PMID 15833885)
- KLK3 (PMID 15141018)

Methylselenic acid affects the expression of mRNA:
- ABCC4, ACP3, ACSL3, APOD, ATF3, AURKA, B4GALT1, BIRC2, BIRC3, BUB1B, CADM1, CDC14B, CDC20, CDC25A, CDC6, CDKN1A, CDKN1C, CDKN2D, CENPA, CLU, CREB3L4, DNAJB9, E2F1, ELF3, FKBP5, FN1, GUCY1A1, H1-0, ID2, IGSF3, ING1, INPP4B, IRF1, JAK1, KLF4, KLHL2, KLK2, KLK3, MAP1B, MCM2, MCM6, MEN1, MXD1, MYC, NDRG1, NFIL3, NKX3-1, PCNA, PEG3, PLK1, PPFIA1, RAB31, RDH11, RHOB, RRM1, RRM2, SAT1, SCD, SEC24D, SERPINB5, SGK1, SH3BP5, ST7, STX1A, TMPRSS2, TNFAIP3, TOP2A, TUBA3C, TYMS, UGDH, WASF1 (PMID 14617803)
- ESR2, NR3C1, PGR, VDR (PMID 16928829)
- CCND1, JUN (PMID 11830524)

Methylselenic acid results in decreased expression of protein:
- CCNB1, CDC25A, CDK1, JUN (PMID 11830524)
- AR (PMID 14617803)
- BIRC5 (PMID 17876054)
- CDK2 (PMID 16205645)
- E2F1 (PMID 17847021)
- ESR1 (PMID 16093440)
- KLK3 (PMID 16020662)

Methylselenic acid results in increased cleavage of protein:
- BCL2L11, CASP8 (PMID 18790785)
- CASP12, CASP7 (PMID 16204082)
- CASP3, CASP4 (PMID 28161410)
- CASP9 (PMID 18444175)
- PARP1 (PMID 15845651)

Methylselenic acid results in increased expression of protein:
- DDIT3, HSP90B1, HSPA5 (PMID 16204082)
- CDKN1B, CDKN2A (PMID 17847021)
- BCL2L11 (PMID 17339365)
- CDKN1A (PMID 16205645)
- SPDEF (PMID 18567002)

Methylselenic acid results in increased phosphorylation of protein:
- MAPK1, MAPK3 (PMID 15845651)
- EIF2A (PMID 16204082)

Methylselenic acid results in decreased phosphorylation of protein:
- AKT1 (PMID 15845651)
- GSK3B (PMID 17339365)

Methylselenic acid results in increased activity of protein:
- KLF4 (PMID 18314491)
- NQO1 (PMID 14617803)

Methylselenic acid results in decreased activity of protein:
- AR (PMID 16648561)

Methylselenic acid results in increased degradation of mRNA:
- AR (PMID 16648561)

Methylselenic acid results in increased degradation of protein:
- AR (PMID 16648561)

Methylselenic acid results in decreased secretion of protein:
- KLK3 (PMID 14617803)

Methylselenic acid results in increased splicing of mRNA:
- XBP1 (PMID 16205645)

Interactions in context:
- AR protein inhibits the reaction [methylselenic acid results in decreased expression of ABCC4 mRNA] (PMID 16020662)
- AKT1 protein modified form inhibits the reaction [[Doxorubicin co-treated with methylselenic acid] results in increased degradation of PARP1 protein] (PMID 17339365)
- AKT1 protein results in decreased susceptibility to methylselenic acid (PMID 15845651)
- methylselenic acid inhibits the reaction [Doxorubicin results in increased phosphorylation of AKT1 protein] (PMID 17339365)
- [methylselenic acid results in decreased phosphorylation of AKT1 protein] which results in increased susceptibility to Doxorubicin (PMID 17339365)
- AR protein affects the susceptibility to methylselenic acid (PMID 16020662)
- AR protein inhibits the reaction [methylselenic acid results in decreased expression of DHCR24 mRNA] (PMID 16020662)
- AR protein inhibits the reaction [methylselenic acid results in decreased expression of GUCY1A1 mRNA] (PMID 16020662)
- AR protein inhibits the reaction [methylselenic acid results in decreased expression of KLK2 mRNA] (PMID 16020662)
- AR protein inhibits the reaction [methylselenic acid results in decreased expression of KLK3 mRNA] (PMID 16020662)
- methylselenic acid inhibits the reaction [Dihydrotestosterone promotes the reaction [AR protein binds to KLK3 promoter]] (PMID 16648561)
- Superoxides promotes the reaction [methylselenic acid results in decreased expression of AR protein] (PMID 16928829)
- methylselenic acid results in increased phosphorylation of and results in increased activity of ATF2 protein (PMID 11830524)
- methylselenic acid results in increased cleavage of and results in increased activity of ATF6 protein (PMID 16205645)
- BCL2L11 protein affects the susceptibility to [Doxorubicin co-treated with methylselenic acid] (PMID 17339365)
- BCL2L11 protein promotes the reaction [[Doxorubicin co-treated with methylselenic acid] results in increased cleavage of and results in increased activity of CASP9 protein] (PMID 17339365)
- BCL2L11 protein promotes the reaction [[Doxorubicin co-treated with methylselenic acid] results in increased degradation of PARP1 protein] (PMID 17339365)
- Tamoxifen promotes the reaction [methylselenic acid results in increased cleavage of BCL2L11 protein] (PMID 18790785)
- [2,5,7,8-tetramethyl-2R-(4R,8R,12-trimethyltridecyl)chroman-6-yloxy acetic acid co-treated with methylselenic acid co-treated with Resveratrol] results in decreased expression of BIRC5 protein (PMID 18444175)
- methylselenic acid inhibits the reaction [SP1 protein binds to BIRC5 promoter] (PMID 17876054)
- HSPA5 protein inhibits the reaction [methylselenic acid results in increased cleavage of CASP12 protein] (PMID 16204082)
- Acetylcysteine inhibits the reaction [methylselenic acid results in increased cleavage of CASP7 protein] (PMID 28161410)
- HSPA5 protein inhibits the reaction [methylselenic acid results in increased cleavage of CASP7 protein] (PMID 16204082)
- methylselenic acid inhibits the reaction [CASP7 protein binds to HSPA5 protein] (PMID 16204082)
- Sodium Selenite inhibits the reaction [methylselenic acid results in increased cleavage of CASP7 protein] (PMID 28161410)
- Tamoxifen promotes the reaction [methylselenic acid results in increased cleavage of CASP7 protein] (PMID 18790785)
- [2,5,7,8-tetramethyl-2R-(4R,8R,12-trimethyltridecyl)chroman-6-yloxy acetic acid co-treated with methylselenic acid co-treated with Resveratrol] results in increased cleavage of CASP8 protein (PMID 18444175)
- [methylselenic acid co-treated with Tamoxifen] results in increased cleavage of CASP8 protein (PMID 18790785)
- [[methylselenic acid co-treated with Tamoxifen] results in increased cleavage of CASP9 protein] which results in increased cleavage of CASP8 protein (PMID 18790785)
- [methylselenic acid results in increased cleavage of CASP9 protein] which results in increased cleavage of CASP8 protein (PMID 18790785)
- [2,5,7,8-tetramethyl-2R-(4R,8R,12-trimethyltridecyl)chroman-6-yloxy acetic acid co-treated with methylselenic acid co-treated with Resveratrol] results in increased cleavage of CASP9 protein (PMID 18444175)
- [Doxorubicin co-treated with methylselenic acid] results in increased cleavage of and results in increased activity of CASP9 protein (PMID 17339365)
- [methylselenic acid co-treated with Tamoxifen] results in increased cleavage of CASP9 protein (PMID 18790785)
- methylselenic acid results in increased cleavage of and results in increased activity of CASP9 protein (PMID 28161410)
- [2,5,7,8-tetramethyl-2R-(4R,8R,12-trimethyltridecyl)chroman-6-yloxy acetic acid co-treated with methylselenic acid co-treated with Resveratrol] results in decreased expression of CCND1 protein (PMID 18444175)
- KLF4 protein affects the reaction [methylselenic acid results in decreased expression of CCND1 mRNA] (PMID 18314491)
- methylselenic acid promotes the reaction [CDKN2A protein binds to CDK4 protein binds to CCND1 protein] (PMID 17847021)
- methylselenic acid results in decreased activity of [CDKN2A protein binds to CDK4 protein binds to CCND1 protein] (PMID 17847021)
- HSPA5 protein affects the reaction [methylselenic acid results in decreased expression of CDK1 protein] (PMID 16205645)
- HSPA5 protein affects the reaction [methylselenic acid results in decreased expression of CDK2 protein] (PMID 16205645)
- methylselenic acid promotes the reaction [CDKN1A protein binds to CDKN1B protein binds to CDK2 protein] (PMID 17847021)
- methylselenic acid results in decreased activity of [CDKN1A protein binds to CDKN1B protein binds to CDK2 protein] (PMID 17847021)
- methylselenic acid promotes the reaction [CDKN2A protein binds to CDK6 protein] (PMID 17847021)
- methylselenic acid results in decreased activity of [CDKN2A protein binds to CDK6 protein] (PMID 17847021)
- DDIT3 protein affects the reaction [methylselenic acid results in increased expression of CDKN1A mRNA] (PMID 16205645)
- DDIT3 protein affects the reaction [methylselenic acid results in increased expression of CDKN1A protein] (PMID 16205645)
- HSPA5 protein affects the reaction [methylselenic acid results in increased expression of CDKN1A protein] (PMID 16205645)
- KLF4 protein affects the reaction [methylselenic acid results in increased expression of CDKN1A mRNA] (PMID 18314491)
- methylselenic acid results in increased expression of and results in decreased degradation of CDKN1A protein (PMID 17847021)
- KLF4 protein affects the reaction [methylselenic acid results in increased expression of CDKN1B mRNA] (PMID 18314491)
- [2,5,7,8-tetramethyl-2R-(4R,8R,12-trimethyltridecyl)chroman-6-yloxy acetic acid co-treated with methylselenic acid co-treated with Resveratrol] results in decreased expression of CFLAR protein (PMID 18444175)
- HSPA5 protein inhibits the reaction [methylselenic acid results in increased expression of DDIT3 protein] (PMID 16204082)
- methylselenic acid promotes the reaction [E2F1 protein binds to RB1 protein] (PMID 17847021)
- HSPA5 protein inhibits the reaction [methylselenic acid results in increased phosphorylation of EIF2A protein] (PMID 16204082)
- HSPA5 protein inhibits the reaction [methylselenic acid results in increased phosphorylation of EIF2AK3 protein] (PMID 16204082)
- methylselenic acid results in increased phosphorylation of and results in increased activity of EIF2AK3 protein (PMID 16204082, 16205645)
- [methylselenic acid co-treated with afimoxifene] results in decreased expression of ESR1 mRNA (PMID 16093440)
- [methylselenic acid co-treated with afimoxifene] results in decreased expression of ESR1 protein (PMID 16093440)
- methylselenic acid inhibits the reaction [Estradiol binds to ESR1 protein] (PMID 15833885)
- methylselenic acid results in decreased expression of and results in decreased activity of ESR1 protein (PMID 15833885)
- methylselenic acid results in decreased phosphorylation of and results in increased activity of FOXO3 protein (PMID 17339365)
- methylselenic acid inhibits the reaction [Doxorubicin results in increased phosphorylation of GSK3B protein] (PMID 17339365)
- HSPA5 protein inhibits the reaction [methylselenic acid results in increased expression of HSP90B1 protein] (PMID 16204082)
- HSPA5 protein inhibits the reaction [methylselenic acid results in increased cleavage of PARP1 protein] (PMID 16204082)
- HSPA5 protein inhibits the reaction [methylselenic acid results in increased expression of HSPA5 protein] (PMID 16204082)
- methylselenic acid inhibits the reaction [Dihydrotestosterone inhibits the reaction [NCOR1 protein binds to KLK3 promoter]] (PMID 16648561)
- methylselenic acid inhibits the reaction [Dihydrotestosterone inhibits the reaction [NCOR2 protein binds to KLK3 promoter]] (PMID 16648561)
- methylselenic acid inhibits the reaction [Dihydrotestosterone promotes the reaction [NCOA1 protein binds to KLK3 promoter]] (PMID 16648561)
- methylselenic acid inhibits the reaction [Dihydrotestosterone promotes the reaction [NCOA2 protein binds to KLK3 promoter]] (PMID 16648561)
- methylselenic acid inhibits the reaction [mibolerone results in increased expression of KLK3 mRNA] (PMID 15141018)
- methylselenic acid results in increased degradation of and results in decreased expression of and results in decreased secretion of KLK3 protein (PMID 15141018)
- methylselenic acid inhibits the reaction [afimoxifene results in increased expression of MYC mRNA] (PMID 16093440)
- methylselenic acid inhibits the reaction [Estradiol results in increased expression of MYC mRNA] (PMID 15833885, 16093440, 16155795)
- [2,5,7,8-tetramethyl-2R-(4R,8R,12-trimethyltridecyl)chroman-6-yloxy acetic acid co-treated with methylselenic acid co-treated with Resveratrol] results in increased cleavage of PARP1 protein (PMID 18444175)
- [Doxorubicin co-treated with methylselenic acid] results in increased degradation of PARP1 protein (PMID 17339365)
- SB 216763 inhibits the reaction [[Doxorubicin co-treated with methylselenic acid] results in increased degradation of PARP1 protein] (PMID 17339365)
- methylselenic acid results in decreased phosphorylation of and results in increased expression of RB1 protein (PMID 17847021)
- methylselenic acid inhibits the reaction [afimoxifene results in increased expression of TFF1 mRNA] (PMID 16093440)
- methylselenic acid inhibits the reaction [Estradiol results in increased expression of TFF1 mRNA] (PMID 16093440, 16155795)
- TXNRD1 protein results in increased metabolism of methylselenic acid (PMID 11782468)

Effects on cell and tissue processes:
- benzyloxycarbonyl-isoleucyl-glutamyl-threonyl-aspartic acid fluoromethyl ketone inhibits the reaction [[methylselenic acid co-treated with Tamoxifen] results in increased apoptotic process], in Mammary Glands, Human, Cell Line, Tumor (PMID 18790785)
- benzyloxycarbonyl-isoleucyl-glutamyl-threonyl-aspartic acid fluoromethyl ketone inhibits the reaction [methylselenic acid results in increased apoptotic process], in Mammary Glands, Human, Cell Line, Tumor (PMID 18790785)
- [[methylselenic acid co-treated with Tamoxifen] results in increased cleavage of CASP8 protein] which results in increased apoptotic process, in Mammary Glands, Human, Cell Line, Tumor (PMID 18790785)
- [[methylselenic acid co-treated with Tamoxifen] results in increased cleavage of CASP9 protein] which results in increased apoptotic process, in Mammary Glands, Human, Cell Line, Tumor (PMID 18790785)
- methylselenic acid results in increased apoptotic process, in Mammary Glands, Human, Cell Line, Tumor (PMID 18790785)
- methylselenic acid results in increased apoptotic process, in B-Lymphocytes, Cell Line, Tumor (PMID 28161410)
- [methylselenic acid results in increased cleavage of CASP8 protein] which results in increased apoptotic process, in Mammary Glands, Human, Cell Line, Tumor (PMID 18790785)
- [methylselenic acid results in increased cleavage of CASP9 protein] which results in increased apoptotic process, in Mammary Glands, Human, Cell Line, Tumor (PMID 18790785)
- [Tamoxifen co-treated with methylselenic acid] results in increased apoptotic process, in Mammary Glands, Human, Cell Line, Tumor (PMID 18790785)
- Tamoxifen promotes the reaction [methylselenic acid results in increased apoptotic process], in Mammary Glands, Human, Cell Line, Tumor (PMID 18790785)
- [methylselenic acid co-treated with afimoxifene] results in decreased cell cycle, in Mammary Glands, Human, Cell Line, Tumor (PMID 18790785)
- methylselenic acid results in decreased cell population proliferation, in B-Lymphocytes, Cell Line, Tumor (PMID 28161410)
- [2,5,7,8-tetramethyl-2R-(4R,8R,12-trimethyltridecyl)chroman-6-yloxy acetic acid co-treated with methylselenic acid co-treated with Resveratrol] results in decreased DNA biosynthetic process, in Mammary Glands, Human, Cell Line, Tumor (PMID 18444175)
- [2,5,7,8-tetramethyl-2R-(4R,8R,12-trimethyltridecyl)chroman-6-yloxy acetic acid co-treated with methylselenic acid co-treated with Resveratrol] results in increased positive regulation of apoptotic process, in Mammary Glands, Human, Cell Line, Tumor (PMID 18444175)
- [2,5,7,8-tetramethyl-2R-(4R,8R,12-trimethyltridecyl)chroman-6-yloxy acetic acid co-treated with methylselenic acid co-treated with Resveratrol] results in increased positive regulation of apoptotic process, in Prostate, Cell Line, Tumor (PMID 18444175)
- [2,5,7,8-tetramethyl-2R-(4R,8R,12-trimethyltridecyl)chroman-6-yloxy acetic acid co-treated with methylselenic acid co-treated with Resveratrol] results in increased positive regulation of apoptotic process, in Mammary Glands, Human, Epithelial Cells, Cell Line, Transformed (PMID 18444175)
- methylselenic acid results in increased positive regulation of apoptotic process, in Mammary Glands, Human, Cell Line, Tumor (PMID 18444175)
- methylselenic acid results in increased positive regulation of apoptotic process, in Prostate, Cell Line, Tumor (PMID 18444175)
- methylselenic acid results in increased positive regulation of apoptotic process, in Mammary Glands, Human, Epithelial Cells, Cell Line, Transformed (PMID 18444175)
- [2,5,7,8-tetramethyl-2R-(4R,8R,12-trimethyltridecyl)chroman-6-yloxy acetic acid co-treated with methylselenic acid co-treated with Resveratrol] results in increased positive regulation of cell differentiation, in Mammary Glands, Human, Cell Line, Tumor (PMID 18444175)
- methylselenic acid results in increased positive regulation of cell differentiation, in Mammary Glands, Human, Cell Line, Tumor (PMID 18444175)
- [2,5,7,8-tetramethyl-2R-(4R,8R,12-trimethyltridecyl)chroman-6-yloxy acetic acid co-treated with methylselenic acid co-treated with Resveratrol] results in decreased positive regulation of cell population proliferation, in Mammary Glands, Human, Cell Line, Tumor (PMID 18444175)
- methylselenic acid results in decreased positive regulation of cell population proliferation, in Mammary Glands, Human, Cell Line, Tumor (PMID 18444175)
- methylselenic acid results in increased protein oxidation, in B-Lymphocytes, Cell Line, Tumor (PMID 28161410)
